One subsystem of iNRG857_1313, a genome-scale metabolic model of Escherichia coli O83:H1 str. NRG 857C: 14 reactions and 25 genes.

- Cys Gly + H2O => L-Cysteine + Glycine in the cytosol. Alanyl aminopeptidase (cys-gly) (EC 3.4.11.2, 3.4.13.18, 3.4.11.23, 3.4.11.1, 3.4.13.-), encoded by NRG857_01290 or pepN or NRG857_21665 or NRG857_12555.
- L-Cysteine + H2O => Hydrogen sulfide + Ammonium + Pyruvate in the cytosol. Cysteine Desulfhydrase (EC 4.4.1.28, 4.4.1.8, 4.4.1.1), encoded by tnaA or NRG857_14915.
- O-Acetyl-L-serine + Hydrogen sulfide => Acetate + L-Cysteine + H+ in the cytosol. Cysteine synthase (EC 2.5.1.47, 2.5.1.65), encoded by NRG857_12105 or cysM.
- D-Cysteine + H2O => Hydrogen sulfide + Ammonium + Pyruvate in the cytosol. D-cysteine desulfhydrase (EC 4.4.1.15), encoded by NRG857_09585.
- 3-Sulfino-L-alanine + 2 H+ => L-Alanine + Sulfur dioxide in the cytosol. L-cysteine sulfinic acid desulfurase (EC 4.1.1.12, 4.4.1.1), encoded by NRG857_13765.
- Hydrogen cyanide + Mercaptopyruvate => H+ + Pyruvate + Thiocyanate in the cytosol. 3-mercaptopyruvate sulfurtransferase (EC 2.8.1.2), encoded by sseA.
- Acetyl-CoA + L-Serine <=> O-Acetyl-L-serine + CoA in the cytosol. Serine O-acetyltransferase (EC 2.3.1.30), encoded by cysE.
- ATP + GTP + H2O + Sulfate => Adenosine 5'-phosphosulfate + GDP + Phosphate + Diphosphate in the cytosol. Sulfate adenyltransferase (EC 2.7.7.4), encoded by cysN and NRG857_13490.
- Adenosine 5'-phosphosulfate + ATP => ADP + H+ + 3'-Phosphoadenylyl sulfate in the cytosol. Adenylyl-sulfate kinase (EC 2.7.1.25), encoded by NRG857_13480.
- 3'-Phosphoadenylyl sulfate + Reduced thioredoxin => 2 H+ + Adenosine 3',5'-bisphosphate + Sulfite + Oxidized thioredoxin in the cytosol. Phosphoadenylyl-sulfate reductase (thioredoxin) (EC 1.8.4.8), encoded by (NRG857_13505 and NRG857_12825) or (NRG857_13505 and trxA).
- H2O + Adenosine 3',5'-bisphosphate => AMP + Phosphate in the cytosol. 3',5'-bisphosphate nucleotidase (EC 3.1.3.7, 3.1.3.97), encoded by NRG857_21455.
- 5 H+ + 3 NADPH + Sulfite => 3 H2O + Hydrogen sulfide + 3 NADP+ in the cytosol. Sulfite reductase (NADPH2) (EC 1.8.1.2), encoded by NRG857_13510 and cysJ.
- Glutaredoxin (reduced) + 3'-Phosphoadenylyl sulfate => Glutaredoxin (oxidized) + 2 H+ + Adenosine 3',5'-bisphosphate + Sulfite in the cytosol. Phosphoadenylyl-sulfate reductase (glutaredoxin) (EC 1.8.4.8), encoded by (NRG857_13505 and grxA) or (NRG857_13505 and NRG857_05130) or (NRG857_13505 and NRG857_08290) or (NRG857_13505 and NRG857_17960).
- 2 Reduced glutathione + S-Sulfo-L-cysteine => L-Cysteine + Oxidized glutathione + H+ + Sulfite in the cytosol. S-sulfo-L-cysteine sulfite lyase, no gene assigned.

Genes: NRG857_13480, NRG857_21455, NRG857_01290, pepN, NRG857_21665, NRG857_12555, NRG857_09585, tnaA, NRG857_14915, NRG857_12105, cysM, NRG857_13765, sseA, NRG857_13505, NRG857_12825, trxA, grxA, NRG857_05130, NRG857_08290, NRG857_17960, cysE, NRG857_13510, cysJ, cysN, NRG857_13490

Subsystem: Cysteine Metabolism